Illustration of the glycogenesis pathway via direct conversion of glucose to glucose-6-phosphate and then glucose-1-phosphate or via gluconeogenesis to generate glucose-6-phosphate
Combination therapy with BPTES nanoparticles and metformin targets the metabolic heterogeneity of pancreatic cancer. Amira Elgogary, et al. Proc Natl Acad Sci U S A. 2016 Sep 6;113(36):E5328-E5336. PMC5018752, SF6

Candidate Homo sapiens genes, from OCR of the figure and alias matching: WDTC1
